EC 3.5.3.11: agmatinase

Other names: agmatine ureohydrolase
Class: Hydrolases (EC 3.-.-.-) > Acting on carbon-nitrogen bonds, other than peptide bonds (EC 3.5.-.-) > In linear amidines (EC 3.5.3.-)
Reaction catalysed:
- agmatine + H2O = urea + putrescine
Rhea reactions: agmatine + H2O = urea + putrescine (RHEA:13929)
Cofactors recorded on its proteins: Mn(2+) (76), a divalent metal cation (1), Fe(2+) (1)
Pathways recorded on its proteins:
- Amine and polyamine biosynthesis; putrescine biosynthesis via agmatine pathway; putrescine from agmatine (73)
- Nitrogen metabolism; urea cycle; L-ornithine and urea from L-arginine (6)
- Amine and polyamine biosynthesis; spermidine biosynthesis (1)

Swiss-Prot proteins (78 in 75 organisms):
- Arabidopsis thaliana (Mouse-ear cress): ARGAH1 (P46637), ARGAH2 (Q9ZPF5)
- Bacillus anthracis: speB (Q81JT1)
- Bacillus cereus (strain ATCC 14579 / DSM 31 / CCUG 7414 / JCM 2152 / NBRC 15305 / NCIMB 9373 / NCTC 2599 / NRRL B-3711): speB (Q814Q2)
- Bacillus subtilis (strain 168): speB (P70999)
- Blochmanniella floridana: speB (Q7VRG4)
- Chromobacterium violaceum (strain ATCC 12472 / DSM 30191 / JCM 1249 / CCUG 213 / NBRC 12614 / NCIMB 9131 / NCTC 9757 / MK): speB (Q7P0S6)
- Citrobacter koseri (strain ATCC BAA-895 / CDC 4225-83 / SGSC4696): speB (A8APF8)
- Cronobacter sakazakii (strain ATCC BAA-894) (Enterobacter sakazakii): speB (A7MJQ1)
- Edwardsiella ictaluri (strain 93-146): speB (C5BAV1)
- Enterobacter sp. (strain 638): speB (A4WE75)
- Escherichia coli (strain 55989 / EAEC): speB (B7LFJ6)
- Escherichia coli (strain ATCC 8739 / DSM 1576 / NBRC 3972 / NCIMB 8545 / WDCM 00012 / Crooks): speB (B1IT67)
- Escherichia coli (strain K12 / DH10B): speB (B1XF99)
- Escherichia coli (strain K12 / MC4100 / BW2952): speB (C5A0K6)
- Escherichia coli (strain K12): speB (P60651)
- Escherichia coli (strain SE11): speB (B6I775)
- Escherichia coli (strain SMS-3-5 / SECEC): speB (B1LDE6)
- Escherichia coli (strain UTI89 / UPEC): speB (Q1R791)
- Escherichia coli O127:H6 (strain E2348/69 / EPEC): speB (B7UHY3)
- Escherichia coli O139:H28 (strain E24377A / ETEC): speB (A7ZR59)
- Escherichia coli O157:H7: speB (P60652)
- Escherichia coli O157:H7 (strain EC4115 / EHEC): speB (B5YQD4)
- Escherichia coli O17:K52:H18 (strain UMN026 / ExPEC): speB (B7N7I9)
- Escherichia coli O1:K1 / APEC: speB (A1AFC5)
- Escherichia coli O45:K1 (strain S88 / ExPEC): speB (B7MMC5)
- Escherichia coli O6:H1 (strain CFT073 / ATCC 700928 / UPEC): speB (Q8FE36)
- Escherichia coli O6:K15:H31 (strain 536 / UPEC): speB (Q0TDR4)
- Escherichia coli O7:K1 (strain IAI39 / ExPEC): speB (B7NI01)
- Escherichia coli O8 (strain IAI1): speB (B7LYW6)
- Escherichia coli O81 (strain ED1a): speB (B7MZN5)
- Escherichia coli O9:H4 (strain HS): speB (A8A477)
- Escherichia fergusonii (strain ATCC 35469 / DSM 13698 / CCUG 18766 / IAM 14443 / JCM 21226 / LMG 7866 / NBRC 102419 / NCTC 12128 / CDC 0568-73): speB (B7LPE7)
- Gallus gallus (Chicken): AGMAT (Q90XD2)
- Glycine max (Soybean) (Glycine hispida): AG1 (O49046)
- Halalkalibacterium halodurans (strain ATCC BAA-125 / DSM 18197 / FERM 7344 / JCM 9153 / C-125) (Bacillus halodurans): speB (Q9K6B9)
- Klebsiella pneumoniae subsp. pneumoniae (strain ATCC 700721 / MGH 78578): speB (A6TDU9)
- Klebsiella variicola (strain 342) (Klebsiella pneumoniae): speB (B5XUB2)
- Medicago truncatula (Barrel medic) (Medicago tribuloides): ARGAH (G7JFU5)
- Methanocaldococcus jannaschii (strain ATCC 43067 / DSM 2661 / JAL-1 / JCM 10045 / NBRC 100440) (Methanococcus jannaschii): speB (Q57757)
- Neisseria gonorrhoeae (strain ATCC 700825 / FA 1090): speB (Q5F6R3)
- Neisseria gonorrhoeae (strain NCCP11945): speB (B4RP98)
- Neisseria meningitidis serogroup A / serotype 4A (strain DSM 15465 / Z2491): speB (P60653)
- Neisseria meningitidis serogroup B (strain ATCC BAA-335 / MC58): speB (P60654)
- Neisseria meningitidis serogroup C (strain 053442): speB (A9M254)
- Neisseria meningitidis serogroup C / serotype 2a (strain ATCC 700532 / DSM 15464 / FAM18): speB (A1KVF9)
- Oryza sativa subsp. indica (Rice): B0616E02-H0507E05.7 (B8AU84)
- Oryza sativa subsp. japonica (Rice): ARG1 (Q7X7N2)
- Photorhabdus laumondii subsp. laumondii (strain DSM 15139 / CIP 105565 / TT01) (Photorhabdus luminescens subsp. laumondii): speB (Q7N122)
- Proteus mirabilis: speB (Q7X3P1)
- Proteus mirabilis (strain HI4320): speB (B4F1A3)
- Pyrococcus horikoshii (strain ATCC 700860 / DSM 12428 / JCM 9974 / NBRC 100139 / OT-3): PH0083 (O57839)
- Salmonella agona (strain SL483): speB (B5F5K3)
- Salmonella choleraesuis (strain SC-B67): speB (Q57K36)
- Salmonella dublin (strain CT_02021853): speB (B5FUJ0)
- Salmonella enteritidis PT4 (strain P125109): speB (B5QXK5)
- Salmonella gallinarum (strain 287/91 / NCTC 13346): speB (B5RE39)
- Salmonella heidelberg (strain SL476): speB (B4THG3)
- Salmonella newport (strain SL254): speB (B4T5I5)
- Salmonella paratyphi A (strain AKU_12601): speB (B5BFP3)
- Salmonella paratyphi A (strain ATCC 9150 / SARB42): speB (Q5PJH7)
- Salmonella paratyphi B (strain ATCC BAA-1250 / SPB7): speB (A9N3R6)
- Salmonella paratyphi C (strain RKS4594): speB (C0PY54)
- Salmonella schwarzengrund (strain CVM19633): speB (B4TV53)
- Salmonella typhi: speB (P60655)
- Salmonella typhimurium (strain LT2 / SGSC1412 / ATCC 700720): speB (P60656)
- Schizosaccharomyces pombe (strain 972 / ATCC 24843) (Fission yeast): SPAC11D3.09 (Q10088), SPBC8E4.03 (O42887), SPAPB24D3.03 (Q9C0Y9)
- Serratia proteamaculans (strain 568): speB (A8GIX7)
- Shigella boydii serotype 18 (strain CDC 3083-94 / BS512): speB (B2U0V8)
- Shigella boydii serotype 4 (strain Sb227): speB (Q31WK0)
- Shigella dysenteriae serotype 1 (strain Sd197): speB (Q32C02)
- Shigella flexneri: speB (P60657)
- Shigella flexneri serotype 5b (strain 8401): speB (Q0T0V7)
- Shigella sonnei (strain Ss046): speB (Q3YXT4)
- Sodalis glossinidius (strain morsitans): speB (Q2NRD3)
- Thermococcus kodakarensis (strain ATCC BAA-918 / JCM 12380 / KOD1) (Pyrococcus kodakaraensis (strain KOD1)): TK0882 (Q5JI38)
